A compound

[Properties]
  Formula: C6H5N5O2
  Exact mass: 179.0443
  Mol weight: 179.14

[Reactions]
  S-Adenosyl-L-methionine + 1,6-Didemethyltoxoflavin <=> S-Adenosyl-L-homocysteine + this compound (R12157, EC 2.1.1.349)
  S-Adenosyl-L-methionine + this compound <=> S-Adenosyl-L-homocysteine + Toxoflavine (R12158, EC 2.1.1.349)

This compound is Reumycin.
KEGG compound C21957
Also called: 1-Demethyltoxoflavin

[Cross-references]
  CAS: 5016-18-2
  PubChem: 376218990
  PDB-CCD: AZ9[PDBj]
